References for The TiO2 Nanochannel (TiO2-NC) Family (TC 1.D.145)
============================================================

Guo, J., L. Yang, H. Xu, C. Zhao, Z. Dai, Z. Gao, and Y. Song. (2019). Biomineralization-Driven Ion Gate in TiO Nanochannel Arrays for Cell HS Sensing. Anal Chem 91: 13746-13751.
Xu, H., J. Guo, J. Zhao, Z. Gao, and Y.Y. Song. (2023). Enantioselective Target Transport-Mediated Nanozyme Decomposition for the Identification of Reducing Enantiomers in Asymmetric Nanochannel Arrays. Anal Chem 95: 14465-14474.